Ligand: R,R-THC
Type: synthetic organic

Targets:
Estrogen receptor-α [ESR1] (agonist; pKi 8.4; human; PMID 9927308)
Estrogen receptor-β [ESR2] (antagonist, selective; pKi 8.4; human; PMID 9927308, 10395487)